EC 2.7.1.35: pyridoxal kinase

Reaction catalysed:
- pyridoxal + ATP = pyridoxal 5'-phosphate + ADP + H(+)
Other names: pyridoxamine kinase; pyridoxine kinase; vitamin B(6) kinase; vitamin B6 kinase
Comments:
- Pyridoxine, pyridoxamine and various derivatives can also act as acceptors.
Class: Transferases (EC 2.-.-.-) > Transferring phosphorus-containing groups (EC 2.7.-.-) > Phosphotransferases with an alcohol group as acceptor (EC 2.7.1.-)
Rhea reactions: pyridoxal + ATP = pyridoxal 5'-phosphate + ADP + H(+) (RHEA:10224); pyridoxamine + ATP = pyridoxamine 5'-phosphate + ADP + H(+) (RHEA:25104); pyridoxine + ATP = pyridoxine 5'-phosphate + ADP + H(+) (RHEA:25108)
Cofactors recorded on its proteins: Mg(2+) (107), Zn(2+) (10), a divalent metal cation (5), Co(2+) (1), Mn(2+) (1)
Pathways recorded on its proteins:
- Cofactor metabolism; pyridoxal 5'-phosphate salvage; pyridoxal 5'-phosphate from pyridoxal (108)
- Cofactor metabolism; pyridoxal 5'-phosphate salvage; pyridoxamine 5'-phosphate from pyridoxamine (42)
- Cofactor metabolism; pyridoxal 5'-phosphate salvage; pyridoxine 5'-phosphate from pyridoxine (42)

Swiss-Prot proteins (118 in 104 organisms):
- Actinobacillus pleuropneumoniae serotype 5b (strain L20): pdxY (A3N2D3)
- Actinobacillus pleuropneumoniae serotype 7 (strain AP76): pdxY (B3H2H2)
- Actinobacillus succinogenes (strain ATCC 55618 / DSM 22257 / CCUG 43843 / 130Z): pdxY (A6VNE5)
- Aliivibrio fischeri (strain ATCC 700601 / ES114) (Vibrio fischeri): pdxY (Q5E345)
- Arabidopsis thaliana (Mouse-ear cress): PK (Q8W1X2)
- Bacillus subtilis (strain 168): pdxK (P39610)
- Bombyx mori (Silk moth): Pdxk (Q1PCB1)
- Bordetella avium (strain 197N): pdxK (Q2L1P5)
- Bordetella bronchiseptica (strain ATCC BAA-588 / NCTC 13252 / RB50) (Alcaligenes bronchisepticus): pdxK (Q7WII1)
- Bordetella parapertussis (strain 12822 / ATCC BAA-587 / NCTC 13253): pdxK (Q7W6K7)
- Bordetella pertussis (strain Tohama I / ATCC BAA-589 / NCTC 13251): pdxK (Q7VYK4)
- Bos taurus (Bovine): PDXK (Q0II59)
- Burkholderia lata (strain ATCC 17760 / DSM 23089 / LMG 22485 / NCIMB 9086 / R18194 / 383): pdxY (Q39I40)
- Burkholderia mallei (strain ATCC 23344): pdxY (Q62LP6)
- Burkholderia orbicola (strain AU 1054): pdxY (Q1BXQ7)
- Burkholderia pseudomallei (strain 1710b): pdxY (Q3JQA6)
- Burkholderia pseudomallei (strain K96243): pdxY (Q63SC2)
- Burkholderia thailandensis (strain ATCC 700388 / DSM 13276 / CCUG 48851 / CIP 106301 / E264): pdxY (Q2SXQ4)
- Caenorhabditis elegans: pdxk-1 (O01824)
- Corynebacterium diphtheriae (strain ATCC 700971 / NCTC 13129 / Biotype gravis): pdxY (Q6NG19)
- Cupriavidus metallidurans (strain ATCC 43123 / DSM 2839 / NBRC 102507 / CH34) (Ralstonia metallidurans): pdxK (Q1LFU5)
- Deinococcus geothermalis (strain DSM 11300 / CIP 105573 / AG-3a): pdxY (Q1J237)
- Deinococcus radiodurans (strain ATCC 13939 / DSM 20539 / JCM 16871 / CCUG 27074 / LMG 4051 / NBRC 15346 / NCIMB 9279 / VKM B-1422 / R1): pdxY (Q9RYX0)
- Dictyostelium discoideum (Social amoeba): pykA (Q55EK9)
- Escherichia coli (strain 55989 / EAEC): pdxK (B7LCG3)
- Escherichia coli (strain ATCC 8739 / DSM 1576 / NBRC 3972 / NCIMB 8545 / WDCM 00012 / Crooks): pdxK (B1IX53)
- Escherichia coli (strain K12 / DH10B): pdxK (B1XA89)
- Escherichia coli (strain K12 / MC4100 / BW2952): pdxK (C4ZVU9)
- Escherichia coli (strain K12): pdxK (P40191), pdxY (P77150)
- Escherichia coli (strain SE11): pdxK (B6I4Z5)
- Escherichia coli (strain SMS-3-5 / SECEC): pdxK (B1LML3)
- Escherichia coli (strain UTI89 / UPEC): pdxK (Q1R8V2), pdxY (Q1RBF9)
- Escherichia coli O127:H6 (strain E2348/69 / EPEC): pdxK (B7UGB9)
- Escherichia coli O139:H28 (strain E24377A / ETEC): pdxK (A7ZPL9)
- Escherichia coli O157:H7: pdxK (Q8XBL0), pdxY (Q8X649)
- Escherichia coli O157:H7 (strain EC4115 / EHEC): pdxK (B5YZW5)
- Escherichia coli O17:K52:H18 (strain UMN026 / ExPEC): pdxK (B7N609)
- Escherichia coli O1:K1 / APEC: pdxK (A1ADT5)
- Escherichia coli O45:K1 (strain S88 / ExPEC): pdxK (B7MHS2)
- Escherichia coli O6:H1 (strain CFT073 / ATCC 700928 / UPEC): pdxK (Q8FFB5), pdxY (Q8FH89)
- Escherichia coli O6:K15:H31 (strain 536 / UPEC): pdxK (Q0TF48), pdxY (Q0THJ1)
- Escherichia coli O7:K1 (strain IAI39 / ExPEC): pdxK (B7NPV5)
- Escherichia coli O8 (strain IAI1): pdxK (B7M6S8)
- Escherichia coli O81 (strain ED1a): pdxK (B7MY71)
- Escherichia coli O9:H4 (strain HS): pdxK (A8A2R4)
- Escherichia fergusonii (strain ATCC 35469 / DSM 13698 / CCUG 18766 / IAM 14443 / JCM 21226 / LMG 7866 / NBRC 102419 / NCTC 12128 / CDC 0568-73): pdxK (B7LL66)
- Granulibacter bethesdensis (strain ATCC BAA-1260 / CGDNIH1): pdxY (Q0BSF0)
- Haemophilus influenzae (strain ATCC 51907 / DSM 11121 / KW20 / Rd): pdxY (P44690)
- Haemophilus influenzae (strain PittEE): pdxY (A5UA83)
- Histophilus somni (strain 129Pt) (Haemophilus somnus): pdxY (Q0I3D2)
- Histophilus somni (strain 2336) (Haemophilus somnus): pdxY (B0UUD2)
- Homo sapiens (Human): PDXK (O00764)
- Leifsonia xyli subsp. xyli (strain CTCB07): pdxY (Q6AFC1)
- Mannheimia succiniciproducens (strain KCTC 0769BP / MBEL55E): pdxY (Q65UE8)
- Mus musculus (Mouse): Pdxk (Q8K183)
- Ovis aries (Sheep): PDXK (P82197)
- Paraburkholderia phymatum (strain DSM 17167 / CIP 108236 / LMG 21445 / STM815) (Burkholderia phymatum): pdxY (B2JCI0)
- Paraburkholderia xenovorans (strain LB400): pdxY (Q141E8)
- Pasteurella multocida (strain Pm70): pdxY (Q9CNY1)
- Pectobacterium atrosepticum (strain SCRI 1043 / ATCC BAA-672) (Erwinia carotovora subsp. atroseptica): pdxY (Q6D5V1)
- Photobacterium profundum (strain SS9): pdxY (Q6LP62)
- Photorhabdus laumondii subsp. laumondii (strain DSM 15139 / CIP 105565 / TT01) (Photorhabdus luminescens subsp. laumondii): pdxY (Q7N3W7)
- Proteus mirabilis: pdxY (Q51892)
- Pseudomonas aeruginosa (strain ATCC 15692 / DSM 22644 / CIP 104116 / JCM 14847 / LMG 12228 / 1C / PRS 101 / PAO1): pdxY (Q9HT57)
- Pseudomonas aeruginosa (strain LESB58): pdxY (B7V753)
- Pseudomonas aeruginosa (strain UCBPP-PA14): pdxY (Q02DJ3)
- Pseudomonas entomophila (strain DSM 28517 / CCUG 61470 / CECT 7985 / L48): pdxY (Q1I2L8)
- Pseudomonas fluorescens (strain ATCC BAA-477 / NRRL B-23932 / Pf-5): pdxY (Q4K3F6)
- Pseudomonas fluorescens (strain Pf0-1): pdxY (Q3K4B8)
- Pseudomonas fluorescens (strain SBW25): pdxY (C3K4G7)
- Pseudomonas paraeruginosa (strain DSM 24068 / PA7) (Pseudomonas aeruginosa (strain PA7)): pdxY (A6VEZ4)
- Pseudomonas putida (strain ATCC 47054 / DSM 6125 / CFBP 8728 / NCIMB 11950 / KT2440): pdxY (Q88C26)
- Pseudomonas putida (strain ATCC 700007 / DSM 6899 / JCM 31910 / BCRC 17059 / LMG 24140 / F1): pdxY (A5WB73)
- Pseudomonas putida (strain GB-1): pdxY (B0KR83)
- Pseudomonas putida (strain W619): pdxY (B1JFM7)
- Pseudomonas savastanoi pv. phaseolicola (strain 1448A / Race 6) (Pseudomonas syringae pv. phaseolicola (strain 1448A / Race 6)): pdxY (Q48BL6)
- Pseudomonas syringae pv. syringae (strain B728a): pdxY (Q4ZL75)
- Pseudomonas syringae pv. tomato (strain ATCC BAA-871 / DC3000): pdxY (Q87TZ6)
- Rattus norvegicus (Rat): Pdxk (O35331)
- Rubrobacter xylanophilus (strain DSM 9941 / JCM 11954 / NBRC 16129 / PRD-1): pdxY (Q1AYE5)
- Saccharomyces cerevisiae (strain ATCC 204508 / S288c) (Baker's yeast): BUD16 (P39988), BUD17 (P53727)
- Salmonella choleraesuis (strain SC-B67): pdxK (Q57LS3), pdxY (Q57PI7)
- Salmonella paratyphi A (strain ATCC 9150 / SARB42): pdxK (Q5PNC8), pdxY (Q5PIK8)
- Salmonella typhi: pdxK (Q8Z4W1), pdxY (Q8Z6Q3)
- Salmonella typhimurium (strain LT2 / SGSC1412 / ATCC 700720): pdxK (P40192), pdxY (Q8ZPM8)
- Schizosaccharomyces pombe (strain 972 / ATCC 24843) (Fission yeast): SPAC6F6.11c (O14242), SPCC18.10 (O74860)
- Shigella boydii serotype 18 (strain CDC 3083-94 / BS512): pdxK (B2TX08)
- Shigella boydii serotype 4 (strain Sb227): pdxY (Q320Z3)
- Shigella dysenteriae serotype 1 (strain Sd197): pdxK (Q32DD5), pdxY (Q32FD7)
- Shigella flexneri: pdxK (Q83K78), pdxY (Q83KY1)
- Shigella sonnei (strain Ss046): pdxK (Q3YZC3), pdxY (Q3Z1Z2)
- Staphylococcus aureus (strain COL): pdxK (Q5HI96)
- Staphylococcus epidermidis (strain ATCC 12228 / FDA PCI 1200): pdxK (Q8CTQ7)
- Staphylococcus epidermidis (strain ATCC 35984 / DSM 28319 / BCRC 17069 / CCUG 31568 / BM 3577 / RP62A): pdxK (Q5HRG7)
- Sus scrofa (Pig): PDXK (O46560)
- Treponema pallidum (strain DSM 117211 / Nichols): pdxK (O83153)
- Vibrio campbellii (strain ATCC BAA-1116): pdxY (A7N5Q6)
- Vibrio parahaemolyticus serotype O3:K6 (strain RIMD 2210633): pdxY (Q87FP6)
- Vibrio vulnificus (strain CMCP6): pdxY (Q8D4Q2)
- Vibrio vulnificus (strain YJ016): pdxY (Q7MGA4)
- Yersinia pestis: pdxY (Q7CIR8)
- Yersinia pestis bv. Antiqua (strain Antiqua): pdxY (Q1C792)
- Yersinia pestis bv. Antiqua (strain Nepal516): pdxY (Q1CIM6)
- Yersinia pseudotuberculosis serotype I (strain IP32953): pdxY (Q66A50)
